Curated chemical-gene interactions, Comparative Toxicogenomics Database (part 9 of 12)
Organism: Rattus norvegicus

- Metformin inhibits the reaction [[[Streptozocin co-treated with Fructose] results in increased glutathione metabolic process] which results in decreased abundance of the compound], in Kidney (PMID 30551545)
- [[Methionine deficiency co-treated with Choline deficiency] results in increased glutathione metabolic process] which results in decreased abundance of the compound, in Liver (PMID 26695085)
- [Methotrexate affects glutathione metabolic process] which results in decreased abundance of the compound, in Ileum (PMID 26517535)
- [Methotrexate affects glutathione metabolic process] which results in decreased abundance of the compound, in Liver (PMID 29069929, 33720507)
- [Methotrexate affects glutathione metabolic process] which results in decreased abundance of the compound, in Kidney (PMID 29069929, 36249937)
- [Methotrexate affects glutathione metabolic process] which results in decreased abundance of the compound, in Intestines (PMID 34737150)
- [Methotrexate affects glutathione metabolic process] which results in decreased abundance of the compound, in Ovary (PMID 33745333, 37866152)
- [Methotrexate affects glutathione metabolic process] which results in decreased abundance of the compound, in Uterus (PMID 33745333)
- Methotrexate inhibits the reaction [[Freund's Adjuvant results in increased glutathione metabolic process] which results in decreased abundance of the compound], in Hindlimb, Foot (PMID 32061742)
- [Methylmalonic Acid affects glutathione metabolic process] which results in decreased abundance of the compound, in Hippocampus (PMID 28223158)
- [methylmercuric chloride affects glutathione metabolic process] which results in decreased abundance of the compound, in Cerebellum (PMID 34062221)
- [methylmercuric chloride affects glutathione metabolic process] which results in decreased abundance of the compound, in Cerebral Cortex (PMID 32061141)
- [methylmercuric chloride affects glutathione metabolic process] which results in decreased abundance of the compound, in Liver (PMID 38308452)
- [methylmercuric chloride affects glutathione metabolic process] which results in decreased abundance of the compound, in Kidney (PMID 38308452)
- [methylmercuric chloride results in increased glutathione metabolic process] which results in decreased abundance of the compound, in Astrocytes, Cells, Cultured (PMID 31330227)
- [Methylnitronitrosoguanidine results in increased glutathione metabolic process] which results in decreased abundance of the compound, in Stomach (PMID 35103375)
- [Methylnitronitrosoguanidine results in increased glutathione metabolic process] which results in decreased abundance of the compound, in Liver (PMID 35103375)
- [Methylnitrosourea affects glutathione metabolic process] which results in increased abundance of the compound, in Mammary Glands, Animal (PMID 39197506)
- Methylprednisolone inhibits the reaction [[Bleomycin affects glutathione metabolic process] which results in decreased abundance of the compound], in Lung (PMID 26093215)
- [Methylprednisolone results in increased glutathione metabolic process] which results in decreased abundance of the compound, in Femur (PMID 30291735)
- [Miconazole affects glutathione metabolic process] which results in decreased abundance of the compound, in Lens, Crystalline, Cells, Cultured (PMID 34890705)
- [[Microplastics results in increased abundance of Polystyrenes] which affects glutathione metabolic process] which results in decreased abundance of the compound, in Aorta (PMID 39087870)
- [Mitogens results in increased glutathione metabolic process] which results in decreased abundance of the compound, in Liver (PMID 29760339)
- [mono-(2-ethylhexyl)phthalate affects glutathione metabolic process] which results in decreased abundance of the compound, in Sertoli Cells, Cells, Cultured (PMID 29259978)
- [Monocrotaline results in increased glutathione metabolic process] which results in decreased abundance of the compound, in Liver (PMID 29908794)
- monoisoamyl-2,3-dimercaptosuccinate inhibits the reaction [[Cacodylic Acid affects glutathione metabolic process] which results in decreased abundance of the compound], in Serum (PMID 32474354)
- monoisoamyl-2,3-dimercaptosuccinate inhibits the reaction [[Cacodylic Acid affects glutathione metabolic process] which results in decreased abundance of the compound], in Urinary Bladder, Cell Line, Tumor (PMID 32474354)
- monoisoamyl-2,3-dimercaptosuccinate inhibits the reaction [[sodium arsenite affects glutathione metabolic process] which results in decreased abundance of the compound], in Serum (PMID 32474354)
- monoisoamyl-2,3-dimercaptosuccinate inhibits the reaction [[sodium arsenite affects glutathione metabolic process] which results in decreased abundance of the compound], in Urinary Bladder (PMID 32474354)
- monoisoamyl-2,3-dimercaptosuccinate inhibits the reaction [[sodium arsenite affects glutathione metabolic process] which results in decreased abundance of the compound], in Urinary Bladder, Cell Line, Tumor (PMID 32474354)
- montelukast inhibits the reaction [[lipopolysaccharide, Escherichia coli O111 B4 affects glutathione metabolic process] which results in decreased abundance of the compound], in Heart (PMID 26089034)
- morin inhibits the reaction [[Streptozocin affects glutathione metabolic process] which results in decreased abundance of the compound], in Brain (PMID 35414346)
- myricetin inhibits the reaction [[Ethanol affects glutathione metabolic process] which results in decreased abundance of the compound], in Liver (PMID 35156864)
- myrsinoic acid B inhibits the reaction [[Streptozocin affects glutathione metabolic process] which results in decreased abundance of the compound], in Hippocampus (PMID 34352274)
- [N-(1,2,3,5,6,7-hexahydro-S-indacen-4-ylcarbamoyl)-4-(2-hydroxy-2-propanyl)-2-furansulfonamide co-treated with celastrol] inhibits the reaction [[Dextran Sulfate results in increased glutathione metabolic process] which results in decreased abundance of the compound], in Colon (PMID 32470352)
- NADP inhibits the reaction [[Kainic Acid results in increased glutathione metabolic process] which results in decreased abundance of the compound], in Cerebral Cortex, Neurons, Cells, Cultured (PMID 32057834)
- [naftifine affects glutathione metabolic process] which results in decreased abundance of the compound, in Lens, Crystalline, Cells, Cultured (PMID 34890705)
- [Nanotubes, Carbon affects glutathione metabolic process] which results in decreased abundance of the compound, in Testis, Spermatozoa (PMID 25410135)
- [Nanotubes, Carbon analog affects glutathione metabolic process] which results in decreased abundance of the compound, in Liver (PMID 32856799)
- [Nanotubes, Carbon analog affects glutathione metabolic process] which results in decreased abundance of the compound, in Kidney (PMID 32856799)
- [Naproxen affects glutathione metabolic process] which results in decreased abundance of the compound, in Testis (PMID 25034942)
- [naringenin affects glutathione metabolic process] which results in decreased abundance of the compound, in Corpus Striatum (PMID 34655599)
- naringenin inhibits the reaction [[methylmercuric chloride affects glutathione metabolic process] which results in decreased abundance of the compound], in Liver (PMID 38308452)
- naringenin inhibits the reaction [[methylmercuric chloride affects glutathione metabolic process] which results in decreased abundance of the compound], in Kidney (PMID 38308452)
- naringenin inhibits the reaction [[Paraquat affects glutathione metabolic process] which results in decreased abundance of the compound], in Corpus Striatum (PMID 34655599)
- naringin inhibits the reaction [[Acrylamide affects glutathione metabolic process] which results in decreased abundance of the compound], in Testis (PMID 36598108)
- naringin inhibits the reaction [[Cisplatin affects glutathione metabolic process] which results in decreased abundance of the compound], in Corpus Striatum (PMID 26120027)
- naringin inhibits the reaction [[Cyclophosphamide affects glutathione metabolic process] which results in decreased abundance of the compound], in Liver (PMID 33992719)
- [Nebivolol co-treated with Alendronate] inhibits the reaction [[Methylprednisolone results in increased glutathione metabolic process] which results in decreased abundance of the compound], in Femur (PMID 30291735)
- [Nebivolol results in increased glutathione metabolic process] which results in increased abundance of the compound, in Femur (PMID 30291735)
- nerolidol inhibits the reaction [[[Dietary Fats co-treated with Streptozocin] affects glutathione metabolic process] which results in decreased abundance of the compound], in Plasma (PMID 36169646)
- NFE2L2 promotes the reaction [[notoginsenoside R1 results in increased glutathione metabolic process] which results in increased abundance of the compound], in PC12 Cells (PMID 24437944)
- NFE2L2 protein inhibits the reaction [[erastin results in increased glutathione metabolic process] which results in decreased abundance of the compound], in PC12 Cells (PMID 32937103)
- [NG-Nitroarginine Methyl Ester affects glutathione metabolic process] which results in decreased abundance of the compound, in Kidney (PMID 37718616)
- [NG-Nitroarginine Methyl Ester affects glutathione metabolic process] which results in decreased abundance of the compound, in Cerebral Cortex (PMID 32772714)
- [NG-Nitroarginine Methyl Ester affects glutathione metabolic process] which results in decreased abundance of the compound, in Cerebellum (PMID 32772714)
- NG-Nitroarginine Methyl Ester inhibits the reaction [caffeic acid inhibits the reaction [[Ethanol affects glutathione metabolic process] which results in decreased abundance of the compound]], in Stomach (PMID 33301711)
- NG-Nitroarginine Methyl Ester inhibits the reaction [[lipopolysaccharide, E coli O55-B5 affects glutathione metabolic process] which results in decreased abundance of the compound], in Brain, Neuroglia, Cell Line, Transformed (PMID 30529211)
- NG-Nitroarginine Methyl Ester promotes the reaction [caryophyllene inhibits the reaction [[lipopolysaccharide, E coli O55-B5 affects glutathione metabolic process] which results in decreased abundance of the compound]], in Brain, Neuroglia, Cell Line, Transformed (PMID 30529211)
- [Niacinamide co-treated with Resveratrol] inhibits the reaction [[[Aflatoxin B1 co-treated with Ethanol] affects glutathione metabolic process] which results in decreased abundance of the compound], in Liver (PMID 32894639)
- [nickel sulfate results in increased glutathione metabolic process] which results in decreased abundance of the compound, in Liver (PMID 34612572)
- Nicorandil inhibits the reaction [[Doxorubicin results in increased glutathione metabolic process] which results in decreased abundance of the compound], in Kidney (PMID 31376360)
- [Nicotine results in increased glutathione metabolic process] which results in decreased abundance of the compound, in Islets of Langerhans, Mitochondria (PMID 29972271)
- [Nifedipine results in increased glutathione metabolic process] which results in decreased abundance of the compound, in Kidney, Epithelial Cells, Cell Line (PMID 32522578)
- Nigella sativa oil inhibits the reaction [[bisphenol A affects glutathione metabolic process] which results in decreased abundance of the compound], in Liver (PMID 33315269)
- nilotinib inhibits the reaction [[Cyclosporine affects glutathione metabolic process] which results in decreased abundance of the compound], in Liver (PMID 33710703)
- [nimesulide results in increased glutathione metabolic process] which results in decreased abundance of the compound, in Mitochondria, Liver (PMID 22509279)
- Nitroarginine inhibits the reaction [Simvastatin inhibits the reaction [[Cyclophosphamide affects glutathione metabolic process] which results in decreased abundance of the compound]], in Heart (PMID 35762198)
- N,N'-diphenyl-4-phenylenediamine inhibits the reaction [[Hydrogen Peroxide co-treated with Enzymes and Coenzymes] promotes the reaction [[Flutamide affects glutathione metabolic process] which results in decreased abundance of the compound]], in Hepatocytes, Cells, Cultured (PMID 25371773)
- nobiletin inhibits the reaction [[Arsenic affects glutathione metabolic process] which results in decreased abundance of the compound], in Liver (PMID 36850985)
- [nonylphenol affects glutathione metabolic process] which results in decreased abundance of the compound, in Liver (PMID 29641977)
- notoginsenoside R1 inhibits the reaction [[Hydrogen Peroxide results in increased glutathione metabolic process] which results in decreased abundance of the compound], in PC12 Cells (PMID 24437944)
- [notoginsenoside R1 results in increased glutathione metabolic process] which results in increased abundance of the compound, in PC12 Cells (PMID 24437944)
- nuciferine inhibits the reaction [[Alloxan affects glutathione metabolic process] which results in decreased abundance of the compound], in Serum (PMID 36297317)
- [Obidoxime Chloride affects glutathione metabolic process] which results in decreased abundance of the compound, in Serum (PMID 38992768)
- Oils, Volatile inhibits the reaction [[Carbon Tetrachloride results in increased glutathione metabolic process] which results in decreased abundance of the compound], in Liver (PMID 30578595)
- Oils, Volatile inhibits the reaction [[cyfluthrin affects glutathione metabolic process] which results in decreased abundance of the compound], in Liver (PMID 35126122)
- [Oleic Acid affects glutathione metabolic process] which results in decreased abundance of the compound, in Lung (PMID 37696682)
- [Omeprazole affects glutathione metabolic process] which results in increased abundance of the compound, in Esophagus (PMID 18547560)
- Omeprazole inhibits the reaction [[Acetic Acid affects glutathione metabolic process] which results in decreased abundance of the compound], in Stomach (PMID 33741339)
- Omeprazole promotes the reaction [[Acetic Acid affects glutathione metabolic process] which results in decreased abundance of the compound], in Gastric Mucosa (PMID 33245926)
- [Oxaliplatin affects glutathione metabolic process] which results in decreased abundance of the compound, in Brain (PMID 32544411)
- [Oxidopamine affects glutathione metabolic process] which results in decreased abundance of the compound, in Substantia Nigra (PMID 34302886)
- [Oxidopamine affects glutathione metabolic process] which results in decreased abundance of the compound, in Corpus Striatum (PMID 34302886)
- [Oxidopamine affects glutathione metabolic process] which results in decreased abundance of the compound, in PC12 Cells (PMID 34971761)
- [[Oxygen deficiency co-treated with Blood Glucose deficiency] affects glutathione metabolic process] which results in decreased abundance of the compound, in Kidney (PMID 27363640)
- [[[Oxygen deficiency co-treated with Blood Glucose deficiency] co-treated with [Oxygen co-treated with Blood Glucose]] affects glutathione metabolic process] which results in decreased abundance of the compound, in Liver (PMID 26747958)
- [[[[Oxygen deficiency co-treated with Blood Glucose deficiency] co-treated with [Oxygen co-treated with Blood Glucose]] co-treated with Ethanol] affects glutathione metabolic process] which results in decreased abundance of the compound, in Liver (PMID 26747958)
- [[[[[Oxygen deficiency co-treated with Blood Glucose deficiency] co-treated with [Oxygen co-treated with Blood Glucose]] co-treated with Ethanol] co-treated with zinc protoporphyrin] affects glutathione metabolic process] which results in decreased abundance of the compound, in Liver (PMID 26747958)
- [[Oxygen deficiency co-treated with Blood Glucose deficiency] results in increased glutathione metabolic process] which results in decreased abundance of the compound, in Liver (PMID 28966130)
- [[Oxygen deficiency co-treated with Blood Glucose deficiency] results in increased glutathione metabolic process] which results in decreased abundance of the compound, in Gastric Mucosa (PMID 24337826)
- [[Oxygen deficiency co-treated with Glucose deficiency] affects glutathione metabolic process] which results in decreased abundance of the compound, in Penis (PMID 23758074)
- [Paclitaxel affects glutathione metabolic process] which results in decreased abundance of the compound, in Testis (PMID 36966900)
- paeonol inhibits the reaction [[Indomethacin affects glutathione metabolic process] which results in decreased abundance of the compound], in Gastric Mucosa (PMID 30580614)
- [Palmitic Acid affects glutathione metabolic process] which results in decreased abundance of the compound, in Insulin-Secreting Cells, Cell Line, Tumor (PMID 28027979)
- [Paraoxon affects glutathione metabolic process] which results in decreased abundance of the compound, in Lung, Intracellular Space (PMID 34778934)
- [Paraquat affects glutathione metabolic process] which affects the abundance of the compound, in Nervous System, Cells, Cultured (PMID 28467894)
- [Paraquat affects glutathione metabolic process] which affects the abundance of the compound, in Liver (PMID 32064027)
- [Paraquat affects glutathione metabolic process] which results in decreased abundance of the compound, in Lung (PMID 33592258)
- [Paraquat affects glutathione metabolic process] which results in decreased abundance of the compound, in Corpus Striatum (PMID 34655599)
- [Paraquat affects glutathione metabolic process] which results in increased abundance of the compound, in PC12 Cells (PMID 26598004)
- [Paraquat affects glutathione metabolic process] which results in increased abundance of the compound, in Hippocampus (PMID 34048864)
- [Paraquat results in increased glutathione metabolic process] which results in decreased abundance of the compound, in Alveolar Epithelial Cells, Cell Line (PMID 30403199)
- [Parathion affects glutathione metabolic process] which results in decreased abundance of the compound, in Lung, Intracellular Space (PMID 34778934)
- [Particulate Matter results in increased glutathione metabolic process] which results in decreased abundance of the compound, in Myocytes, Cardiac, Cell Line (PMID 35285579)
- p-coumaric acid inhibits the reaction [[Ethanol results in increased glutathione metabolic process] which results in decreased abundance of the compound], in Liver (PMID 32151596)
- [penconazole affects glutathione metabolic process] which results in increased abundance of the compound, in Cerebrum (PMID 27738198)
- [penconazole affects glutathione metabolic process] which results in increased abundance of the compound, in Cerebellum (PMID 27738198)
- [pendimethalin results in increased glutathione metabolic process] which results in decreased abundance of the compound, in Liver (PMID 30459330)
- [pendimethalin results in increased glutathione metabolic process] which results in decreased abundance of the compound, in Kidney (PMID 30459330)
- [Pentylenetetrazole affects glutathione metabolic process] which results in increased abundance of the compound, in Brain (PMID 35833322)
- [Pentylenetetrazole results in increased glutathione metabolic process] which results in increased abundance of the compound, in Hippocampus (PMID 34266355)
- [perfluorooctane sulfonic acid affects glutathione metabolic process] which results in decreased abundance of the compound, in PC12 Cells (PMID 33309997)
- Perindopril inhibits the reaction [[Methotrexate affects glutathione metabolic process] which results in decreased abundance of the compound], in Intestines (PMID 34737150)
- [Permethrin results in increased glutathione metabolic process] which results in decreased abundance of the compound, in Aorta (PMID 32911180)
- Phenobarbital inhibits the reaction [[Strychnine affects glutathione metabolic process] which results in increased abundance of the compound], in Corpus Striatum (PMID 35358606)
- Phenobarbital inhibits the reaction [[Strychnine affects glutathione metabolic process] which results in increased abundance of the compound], in Cerebral Cortex (PMID 35358606)
- [Phenylephrine results in increased glutathione metabolic process] which results in decreased abundance of the compound, in Myocytes, Cardiac, Cells, Cultured (PMID 21140131)
- Phosphocreatine inhibits the reaction [[Streptozocin results in increased glutathione metabolic process] which results in decreased abundance of the compound], in Pancreas (PMID 34455488)
- Phytochemicals inhibits the reaction [[Bleomycin affects glutathione metabolic process] which results in decreased abundance of the compound], in Lung (PMID 26093215)
- piclamilast inhibits the reaction [[1,2-Dimethylhydrazine affects glutathione metabolic process] which results in decreased abundance of the compound], in Colon (PMID 34627785)
- pimagedine inhibits the reaction [[Methylmalonic Acid affects glutathione metabolic process] which results in decreased abundance of the compound], in Hippocampus (PMID 28223158)
- pimagedine inhibits the reaction [[sodium arsenite affects glutathione metabolic process] which results in decreased abundance of the compound], in Brain (PMID 23921152)
- pinostrobin inhibits the reaction [[Methotrexate affects glutathione metabolic process] which results in decreased abundance of the compound], in Ovary (PMID 37866152)
- Pioglitazone inhibits the reaction [[propionic acid results in increased glutathione metabolic process] which results in decreased abundance of the compound], in Cerebellum (PMID 31348919)
- Pioglitazone inhibits the reaction [[propionic acid results in increased glutathione metabolic process] which results in decreased abundance of the compound], in Brain Stem (PMID 31348919)
- Pioglitazone inhibits the reaction [[propionic acid results in increased glutathione metabolic process] which results in decreased abundance of the compound], in Prefrontal Cortex (PMID 31348919)
- Pioglitazone inhibits the reaction [[Streptozocin affects glutathione metabolic process] which results in decreased abundance of the compound], in Pancreas (PMID 29233026)
- piperlongumine inhibits the reaction [[Streptozocin affects glutathione metabolic process] which results in decreased abundance of the compound], in Pancreas (PMID 33724628)
- piperlongumine inhibits the reaction [[Streptozocin affects glutathione metabolic process] which results in decreased abundance of the compound], in Plasma (PMID 33724628)
- [Plant Extracts affects glutathione metabolic process] which results in increased abundance of the compound, in Testis (PMID 34181816)
- Plant Extracts inhibits the reaction [[Acetic Acid results in increased glutathione metabolic process] which results in decreased abundance of the compound], in Colon (PMID 35595039)
- Plant Extracts inhibits the reaction [[aroclor 1260 affects glutathione metabolic process] which results in decreased abundance of the compound], in Testis (PMID 27581792)
- Plant Extracts inhibits the reaction [[barium chloride affects glutathione metabolic process] which results in decreased abundance of the compound], in Liver (PMID 26732703)
- Plant Extracts inhibits the reaction [[Carbon Tetrachloride results in increased glutathione metabolic process] which results in decreased abundance of the compound], in Liver (PMID 29129047)
- Plant Extracts inhibits the reaction [[Chlorpyrifos results in increased glutathione metabolic process] which results in decreased abundance of the compound], in Testis (PMID 31823260)
- Plant Extracts inhibits the reaction [[cobaltous chloride results in increased glutathione metabolic process] which results in decreased abundance of the compound], in Hippocampus (PMID 30551423)
- Plant Extracts inhibits the reaction [[Ethanol affects glutathione metabolic process] which results in decreased abundance of the compound], in Myocytes, Cardiac (PMID 24296114)
- Plant Extracts inhibits the reaction [[[Fenitrothion co-treated with Potassium Dichromate] results in increased glutathione metabolic process] which results in decreased abundance of the compound], in Testis (PMID 30578656)
- Plant Extracts inhibits the reaction [[Fenitrothion results in increased glutathione metabolic process] which results in decreased abundance of the compound], in Testis (PMID 30578656)
- Plant Extracts inhibits the reaction [[fipronil affects glutathione metabolic process] which results in decreased abundance of the compound], in Liver (PMID 32651782)
- Plant Extracts inhibits the reaction [[fipronil affects glutathione metabolic process] which results in decreased abundance of the compound], in Kidney (PMID 32651782)
- Plant Extracts inhibits the reaction [[fipronil results in increased glutathione metabolic process] which results in decreased abundance of the compound], in Brain (PMID 30777931)
- Plant Extracts inhibits the reaction [[Isoproterenol affects glutathione metabolic process] which results in decreased abundance of the compound], in Heart (PMID 23872883)
- Plant Extracts inhibits the reaction [[Potassium Dichromate results in increased glutathione metabolic process] which results in decreased abundance of the compound], in Testis (PMID 30578656)
- Plant Extracts inhibits the reaction [[Thiamethoxam affects glutathione metabolic process] which results in decreased abundance of the compound], in Serum (PMID 34181816)
- [Plant Extracts results in increased abundance of Dronabinol] inhibits the reaction [[Reserpine affects glutathione metabolic process] which results in decreased abundance of the compound], in Hippocampus (PMID 28212939)
- [[[Plant Extracts results in increased abundance of Dronabinol] which co-treated with Reserpine] affects glutathione metabolic process] which results in increased abundance of the compound, in Cerebral Cortex (PMID 28212939)
- [Plant Extracts results in increased glutathione metabolic process] which results in decreased abundance of the compound, in Brain (PMID 30777931)
- [Plant Extracts results in increased glutathione metabolic process] which results in increased abundance of the compound, in Testis (PMID 30578656, 31823260)
- Plant Oils inhibits the reaction [[lead acetate affects glutathione metabolic process] which affects the abundance of the compound], in Plasma (PMID 30251767)
- Plant Preparations inhibits the reaction [[Fenitrothion affects glutathione metabolic process] which results in decreased abundance of the compound], in Fetus, Kidney (PMID 33393722)
- Plant Preparations inhibits the reaction [Fenitrothion promotes the reaction [[[Vehicle Emissions results in increased abundance of Particulate Matter] which affects glutathione metabolic process] which results in decreased abundance of the compound]], in Fetus, Kidney (PMID 33393722)
- Plant Preparations inhibits the reaction [[Vehicle Emissions results in increased abundance of Particulate Matter] promotes the reaction [[Fenitrothion affects glutathione metabolic process] which results in decreased abundance of the compound]], in Fetus, Kidney (PMID 33393722)
- Plant Preparations inhibits the reaction [[[Vehicle Emissions results in increased abundance of Particulate Matter] which affects glutathione metabolic process] which results in decreased abundance of the compound], in Fetus, Kidney (PMID 33393722)
- plumbagin inhibits the reaction [[Doxorubicin affects glutathione metabolic process] which results in decreased abundance of the compound], in Serum (PMID 32691977)
- [Poloxamer results in increased glutathione metabolic process] which results in decreased abundance of the compound, in Liver (PMID 29071762)
- Polylactic Acid-Polyglycolic Acid Copolymer promotes the reaction [Quercetin inhibits the reaction [[Chlorpyrifos results in increased glutathione metabolic process] which results in decreased abundance of the compound]], in Liver (PMID 29667781)
- [poly(methyl vinyl ether-co-maleic anhydride) affects glutathione metabolic process] which results in decreased abundance of the compound, in Ileum (PMID 29427784)
- Polysaccharides inhibits the reaction [[Thiamethoxam results in increased glutathione metabolic process] which results in decreased abundance of the compound], in Heart (PMID 30520268)
- pomegranate fruit rind inhibits the reaction [[Thioacetamide affects glutathione metabolic process] which results in decreased abundance of the compound], in Liver (PMID 32718261)
- pomegranate fruit rind promotes the reaction [Curcumin inhibits the reaction [[Thioacetamide affects glutathione metabolic process] which results in decreased abundance of the compound]], in Liver (PMID 32718261)

Compound: Glutathione (MeSH D005978)
